Reaction: 4 14-peroxy-docosahexaenoate (MNXM163646) + 17-hydroperoxy-H4-neuroprostane (MNXM163648) + 2 H2O (WATER) = 5 (4Z,7Z,10Z,13Z,16Z,19Z)-docosahexaenoate (MNXM7161) + 7 O2 (MNXM735438)
Not balanced or not checked.

The same reaction in each source database:
- BiGG: 2 H2O H2O + 4 14-peroxy-docosahexaenoate + 17-hydroperoxy-H4-neuroprostane = 7 O2 O2 + 5 Cervonic acid, C22:6 n-3

Names: RE2863

Source identifiers: BiGG RE2863C
MetaNetX MNXR103739
